RBM15B: innate immunity interactions
Curated in InnateDB. Organism: Homo sapiens.

RBM15B interacts with SUZ12 (physical association). anti bait coimmunoprecipitation, epithelial cell, prostate gland, PMID 24457600; affinity chromatography technology, PMID 24457600